Tetrachlorodibenzodioxin (part 13 of 41)
Mus musculus, Comparative Toxicogenomics Database, MeSH D013749

- Tetrachlorodibenzodioxin promotes the reaction [AHR protein binds to KCNK5 gene] (PMID 28213091)
- Tetrachlorodibenzodioxin promotes the reaction [AHR protein binds to KDM1A promoter] (PMID 19654925)
- Tetrachlorodibenzodioxin promotes the reaction [AHR protein binds to KDM6A promoter] (PMID 19654925)
- Tetrachlorodibenzodioxin promotes the reaction [AHR protein binds to KIF2A promoter] (PMID 19654925)
- Tetrachlorodibenzodioxin promotes the reaction [AHR protein binds to KIN promoter] (PMID 19654925)
- Tetrachlorodibenzodioxin promotes the reaction [AHR protein binds to KIR3DL2 promoter] (PMID 19654925)
- Tetrachlorodibenzodioxin promotes the reaction [AHR protein binds to KLF12 promoter] (PMID 19654925)
- Tetrachlorodibenzodioxin promotes the reaction [AHR protein binds to KLF3 promoter] (PMID 19654925)
- Tetrachlorodibenzodioxin promotes the reaction [AHR protein binds to KLF5 promoter] (PMID 19654925)
- Tetrachlorodibenzodioxin promotes the reaction [AHR protein binds to KLHL21 promoter] (PMID 19654925)
- Tetrachlorodibenzodioxin promotes the reaction [AHR protein binds to KNDC1 promoter] (PMID 19654925)
- Tetrachlorodibenzodioxin promotes the reaction [AHR protein binds to KSR1 promoter] (PMID 19654925)
- Tetrachlorodibenzodioxin promotes the reaction [AHR protein binds to LANCL2 promoter] (PMID 19654925)
- Tetrachlorodibenzodioxin promotes the reaction [AHR protein binds to LAP3 promoter] (PMID 19654925)
- Tetrachlorodibenzodioxin promotes the reaction [AHR protein binds to LBX2 promoter] (PMID 19654925)
- Tetrachlorodibenzodioxin promotes the reaction [AHR protein binds to LCAT gene] (PMID 28213091)
- Tetrachlorodibenzodioxin promotes the reaction [AHR protein binds to LCN10 promoter] (PMID 19654925)
- Tetrachlorodibenzodioxin promotes the reaction [AHR protein binds to LDOC1 promoter] (PMID 19654925)
- Tetrachlorodibenzodioxin promotes the reaction [AHR protein binds to LGALS1 promoter] (PMID 19654925)
- Tetrachlorodibenzodioxin promotes the reaction [AHR protein binds to LINCR promoter] (PMID 19654925)
- Tetrachlorodibenzodioxin promotes the reaction [AHR protein binds to LIPC gene] (PMID 28213091)
- Tetrachlorodibenzodioxin promotes the reaction [AHR protein binds to LIPC promoter] (PMID 19654925)
- Tetrachlorodibenzodioxin promotes the reaction [AHR protein binds to LMBR1 promoter] (PMID 19654925)
- Tetrachlorodibenzodioxin promotes the reaction [AHR protein binds to LMO7 gene] (PMID 21762485)
- Tetrachlorodibenzodioxin promotes the reaction [AHR protein binds to LOXL2 promoter] (PMID 19654925)
- Tetrachlorodibenzodioxin promotes the reaction [AHR protein binds to LPAR2 promoter] (PMID 19654925)
- Tetrachlorodibenzodioxin promotes the reaction [AHR protein binds to LPCAT1 promoter] (PMID 19654925)
- Tetrachlorodibenzodioxin promotes the reaction [AHR protein binds to LPCAT3 gene] (PMID 28213091)
- Tetrachlorodibenzodioxin promotes the reaction [AHR protein binds to LPIN2 gene] (PMID 28213091)
- Tetrachlorodibenzodioxin promotes the reaction [AHR protein binds to LRCH4 promoter] (PMID 19654925)
- Tetrachlorodibenzodioxin promotes the reaction [AHR protein binds to LRFN2 promoter] (PMID 19654925)
- Tetrachlorodibenzodioxin promotes the reaction [AHR protein binds to LRP11 promoter] (PMID 19654925)
- Tetrachlorodibenzodioxin promotes the reaction [AHR protein binds to LRP1 gene] (PMID 28213091)
- Tetrachlorodibenzodioxin promotes the reaction [AHR protein binds to LRRC28 promoter] (PMID 19654925)
- Tetrachlorodibenzodioxin promotes the reaction [AHR protein binds to LRRC8C promoter] (PMID 19654925)
- Tetrachlorodibenzodioxin promotes the reaction [AHR protein binds to LRRN4 promoter] (PMID 19654925)
- Tetrachlorodibenzodioxin promotes the reaction [AHR protein binds to LRTM1 gene] (PMID 28213091)
- Tetrachlorodibenzodioxin promotes the reaction [AHR protein binds to LURAP1L promoter] (PMID 19654925)
- Tetrachlorodibenzodioxin promotes the reaction [AHR protein binds to LYPD6B promoter] (PMID 19654925)
- Tetrachlorodibenzodioxin promotes the reaction [AHR protein binds to MACROH2A1 promoter] (PMID 19654925)
- Tetrachlorodibenzodioxin promotes the reaction [AHR protein binds to MAFB gene] (PMID 28213091)
- Tetrachlorodibenzodioxin promotes the reaction [AHR protein binds to MAFF gene] (PMID 28213091)
- Tetrachlorodibenzodioxin promotes the reaction [AHR protein binds to MAF gene] (PMID 28213091)
- Tetrachlorodibenzodioxin promotes the reaction [AHR protein binds to MAFK gene] (PMID 28213091)
- Tetrachlorodibenzodioxin promotes the reaction [AHR protein binds to MAMDC2 promoter] (PMID 19654925)
- Tetrachlorodibenzodioxin promotes the reaction [AHR protein binds to MAOB promoter] (PMID 19654925)
- Tetrachlorodibenzodioxin promotes the reaction [AHR protein binds to MAP3K11 promoter] (PMID 19654925)
- Tetrachlorodibenzodioxin promotes the reaction [AHR protein binds to MAPK6 promoter] (PMID 19654925)
- Tetrachlorodibenzodioxin promotes the reaction [AHR protein binds to MBD6 promoter] (PMID 19654925)
- Tetrachlorodibenzodioxin promotes the reaction [AHR protein binds to MDK promoter] (PMID 19654925)
- Tetrachlorodibenzodioxin promotes the reaction [AHR protein binds to MED14 promoter] (PMID 19654925)
- Tetrachlorodibenzodioxin promotes the reaction [AHR protein binds to METTL13 promoter] (PMID 19654925)
- Tetrachlorodibenzodioxin promotes the reaction [AHR protein binds to METTL3 promoter] (PMID 19654925)
- Tetrachlorodibenzodioxin promotes the reaction [AHR protein binds to MGP promoter] (PMID 19654925)
- Tetrachlorodibenzodioxin promotes the reaction [AHR protein binds to MGST1 promoter] (PMID 19654925)
- Tetrachlorodibenzodioxin promotes the reaction [AHR protein binds to MILL2 promoter] (PMID 19654925)
- Tetrachlorodibenzodioxin promotes the reaction [AHR protein binds to MINDY2 promoter] (PMID 19654925)
- Tetrachlorodibenzodioxin promotes the reaction [AHR protein binds to MKX promoter] (PMID 19654925)
- Tetrachlorodibenzodioxin promotes the reaction [AHR protein binds to MLANA promoter] (PMID 19654925)
- Tetrachlorodibenzodioxin promotes the reaction [AHR protein binds to MLKL gene] (PMID 20819909)
- Tetrachlorodibenzodioxin promotes the reaction [AHR protein binds to MLYCD gene] (PMID 28213091)
- Tetrachlorodibenzodioxin promotes the reaction [AHR protein binds to MMP13 promoter] (PMID 19654925)
- Tetrachlorodibenzodioxin promotes the reaction [AHR protein binds to MMP17 promoter] (PMID 19654925)
- Tetrachlorodibenzodioxin promotes the reaction [AHR protein binds to MOB2 promoter] (PMID 19654925)
- Tetrachlorodibenzodioxin promotes the reaction [AHR protein binds to MOGAT2 gene] (PMID 28213091)
- Tetrachlorodibenzodioxin promotes the reaction [AHR protein binds to MON1A gene] (PMID 28213091)
- Tetrachlorodibenzodioxin promotes the reaction [AHR protein binds to MORF4L1 promoter] (PMID 19654925)
- Tetrachlorodibenzodioxin promotes the reaction [AHR protein binds to MOXD1 promoter] (PMID 19654925)
- Tetrachlorodibenzodioxin promotes the reaction [AHR protein binds to MPHOSPH10 promoter] (PMID 19654925)
- Tetrachlorodibenzodioxin promotes the reaction [AHR protein binds to MRGPRH promoter] (PMID 19654925)
- Tetrachlorodibenzodioxin promotes the reaction [AHR protein binds to MRPL12 promoter] (PMID 19654925)
- Tetrachlorodibenzodioxin promotes the reaction [AHR protein binds to MRPL47 promoter] (PMID 19654925)
- Tetrachlorodibenzodioxin promotes the reaction [AHR protein binds to MRPL50 promoter] (PMID 19654925)
- Tetrachlorodibenzodioxin promotes the reaction [AHR protein binds to MRPS2 promoter] (PMID 19654925)
- Tetrachlorodibenzodioxin promotes the reaction [AHR protein binds to MRTO4 promoter] (PMID 19654925)
- Tetrachlorodibenzodioxin promotes the reaction [AHR protein binds to MSR1 promoter] (PMID 19654925)
- Tetrachlorodibenzodioxin promotes the reaction [AHR protein binds to MT1 gene] (PMID 28213091)
- Tetrachlorodibenzodioxin promotes the reaction [AHR protein binds to MT2 gene] (PMID 28213091)
- Tetrachlorodibenzodioxin promotes the reaction [AHR protein binds to MTF1 gene] (PMID 28213091)
- Tetrachlorodibenzodioxin promotes the reaction [AHR protein binds to MTREX promoter] (PMID 19654925)
- Tetrachlorodibenzodioxin promotes the reaction [AHR protein binds to MTX1 promoter] (PMID 19654925)
- Tetrachlorodibenzodioxin promotes the reaction [AHR protein binds to MTX2 promoter] (PMID 19654925)
- Tetrachlorodibenzodioxin promotes the reaction [AHR protein binds to MUC4 promoter] (PMID 19654925)
- Tetrachlorodibenzodioxin promotes the reaction [AHR protein binds to MUP3 gene] (PMID 28213091)
- Tetrachlorodibenzodioxin promotes the reaction [AHR protein binds to MYC gene] (PMID 20819909, 28213091)
- Tetrachlorodibenzodioxin promotes the reaction [AHR protein binds to MYD88 promoter] (PMID 19654925)
- Tetrachlorodibenzodioxin promotes the reaction [AHR protein binds to MYH2 promoter] (PMID 19654925)
- Tetrachlorodibenzodioxin promotes the reaction [AHR protein binds to MYL12A promoter] (PMID 19654925)
- Tetrachlorodibenzodioxin promotes the reaction [AHR protein binds to MYL7 promoter] (PMID 19654925)
- Tetrachlorodibenzodioxin promotes the reaction [AHR protein binds to MYO1B gene] (PMID 21762485)
- Tetrachlorodibenzodioxin promotes the reaction [AHR protein binds to MYO1E promoter] (PMID 19654925)
- Tetrachlorodibenzodioxin promotes the reaction [AHR protein binds to MYO5A promoter] (PMID 19654925)
- Tetrachlorodibenzodioxin promotes the reaction [AHR protein binds to MYO9B promoter] (PMID 19654925)
- Tetrachlorodibenzodioxin promotes the reaction [AHR protein binds to MYOCD promoter] (PMID 19654925)
- Tetrachlorodibenzodioxin promotes the reaction [AHR protein binds to MZF1 promoter] (PMID 19654925)
- Tetrachlorodibenzodioxin promotes the reaction [AHR protein binds to NAA38 promoter] (PMID 19654925)
- Tetrachlorodibenzodioxin promotes the reaction [AHR protein binds to NAIP1 promoter] (PMID 19654925)
- Tetrachlorodibenzodioxin promotes the reaction [AHR protein binds to NAT8F5 gene] (PMID 28213091)
- Tetrachlorodibenzodioxin promotes the reaction [AHR protein binds to NAT8L promoter] (PMID 19654925)
- Tetrachlorodibenzodioxin promotes the reaction [AHR protein binds to NAXE promoter] (PMID 19654925)
- Tetrachlorodibenzodioxin promotes the reaction [AHR protein binds to NCAM1 promoter] (PMID 19654925)
- Tetrachlorodibenzodioxin promotes the reaction [AHR protein binds to NCAPH2 promoter] (PMID 19654925)
- Tetrachlorodibenzodioxin promotes the reaction [AHR protein binds to NCEH1 promoter] (PMID 19654925)
- Tetrachlorodibenzodioxin promotes the reaction [AHR protein binds to NCOR2 protein] (PMID 12139968)
- Tetrachlorodibenzodioxin promotes the reaction [AHR protein binds to NDFIP1 gene] (PMID 28213091)
- Tetrachlorodibenzodioxin promotes the reaction [AHR protein binds to NDUFAF3 promoter] (PMID 19654925)
- Tetrachlorodibenzodioxin promotes the reaction [AHR protein binds to NEIL2 promoter] (PMID 19654925)
- Tetrachlorodibenzodioxin promotes the reaction [AHR protein binds to NEK9 promoter] (PMID 19654925)
- Tetrachlorodibenzodioxin promotes the reaction [AHR protein binds to NELFE promoter] (PMID 19654925)
- Tetrachlorodibenzodioxin promotes the reaction [AHR protein binds to NENF promoter] (PMID 19654925)
- Tetrachlorodibenzodioxin promotes the reaction [AHR protein binds to NEO1 gene] (PMID 28213091)
- Tetrachlorodibenzodioxin promotes the reaction [AHR protein binds to NFATC1 gene] (PMID 20819909)
- Tetrachlorodibenzodioxin promotes the reaction [AHR protein binds to NFE2L2 promoter] (PMID 21889950)
- Tetrachlorodibenzodioxin promotes the reaction [AHR protein binds to NFKB2 promoter] (PMID 19654925)
- Tetrachlorodibenzodioxin promotes the reaction [AHR protein binds to NFKBIB promoter] (PMID 19654925)
- Tetrachlorodibenzodioxin promotes the reaction [AHR protein binds to NFU1 gene] (PMID 28213091)
- Tetrachlorodibenzodioxin promotes the reaction [AHR protein binds to NIPSNAP1 promoter] (PMID 19654925)
- Tetrachlorodibenzodioxin promotes the reaction [AHR protein binds to NLRP1C-PS promoter] (PMID 19654925)
- Tetrachlorodibenzodioxin promotes the reaction [AHR protein binds to NNMT gene] (PMID 28213091)
- Tetrachlorodibenzodioxin promotes the reaction [AHR protein binds to NOCT gene] (PMID 28213091)
- Tetrachlorodibenzodioxin promotes the reaction [AHR protein binds to NOD1 promoter] (PMID 19654925)
- Tetrachlorodibenzodioxin promotes the reaction [AHR protein binds to NOP56 promoter] (PMID 19654925)
- Tetrachlorodibenzodioxin promotes the reaction [AHR protein binds to NOS3 gene] (PMID 28213091)
- Tetrachlorodibenzodioxin promotes the reaction [AHR protein binds to NPC1 gene] (PMID 21762485)
- Tetrachlorodibenzodioxin promotes the reaction [AHR protein binds to NPHP4 promoter] (PMID 19654925)
- Tetrachlorodibenzodioxin promotes the reaction [AHR protein binds to NPHS1 promoter] (PMID 19654925)
- Tetrachlorodibenzodioxin promotes the reaction [AHR protein binds to NPM2 promoter] (PMID 19654925)
- Tetrachlorodibenzodioxin promotes the reaction [AHR protein binds to NPR1 promoter] (PMID 19654925)
- Tetrachlorodibenzodioxin promotes the reaction [AHR protein binds to NQO1 promoter] (PMID 21889950)
- Tetrachlorodibenzodioxin promotes the reaction [AHR protein binds to NQO2 promoter] (PMID 21889950)
- Tetrachlorodibenzodioxin promotes the reaction [AHR protein binds to NR1D1 gene] (PMID 28213091)
- Tetrachlorodibenzodioxin promotes the reaction [AHR protein binds to NR1D2 gene] (PMID 28213091)
- Tetrachlorodibenzodioxin promotes the reaction [AHR protein binds to NR1I3 gene] (PMID 28213091)
- Tetrachlorodibenzodioxin promotes the reaction [AHR protein binds to NR2F2 promoter] (PMID 19654925)
- Tetrachlorodibenzodioxin promotes the reaction [AHR protein binds to NTN1 promoter] (PMID 19654925)
- Tetrachlorodibenzodioxin promotes the reaction [AHR protein binds to NTNG2 promoter] (PMID 19654925)
- Tetrachlorodibenzodioxin promotes the reaction [AHR protein binds to NUBP1 gene] (PMID 28213091)
- Tetrachlorodibenzodioxin promotes the reaction [AHR protein binds to NUMA1 promoter] (PMID 19654925)
- Tetrachlorodibenzodioxin promotes the reaction [AHR protein binds to NXNL1 promoter] (PMID 19654925)
- Tetrachlorodibenzodioxin promotes the reaction [AHR protein binds to NXPE2 promoter] (PMID 19654925)
- Tetrachlorodibenzodioxin promotes the reaction [AHR protein binds to OAS1C promoter] (PMID 19654925)
- Tetrachlorodibenzodioxin promotes the reaction [AHR protein binds to OGA promoter] (PMID 19654925)
- Tetrachlorodibenzodioxin promotes the reaction [AHR protein binds to OGFR promoter] (PMID 19654925)
- Tetrachlorodibenzodioxin promotes the reaction [AHR protein binds to OGT promoter] (PMID 19654925)
- Tetrachlorodibenzodioxin promotes the reaction [AHR protein binds to OLFM2 promoter] (PMID 19654925)
- Tetrachlorodibenzodioxin promotes the reaction [AHR protein binds to OPN4 promoter] (PMID 19654925)
- Tetrachlorodibenzodioxin promotes the reaction [AHR protein binds to OR10AG54 promoter] (PMID 19654925)
- Tetrachlorodibenzodioxin promotes the reaction [AHR protein binds to OR10AG57 promoter] (PMID 19654925)
- Tetrachlorodibenzodioxin promotes the reaction [AHR protein binds to OR10AL3 promoter] (PMID 19654925)
- Tetrachlorodibenzodioxin promotes the reaction [AHR protein binds to OR10G6 promoter] (PMID 19654925)
- Tetrachlorodibenzodioxin promotes the reaction [AHR protein binds to OR14A260 promoter] (PMID 19654925)
- Tetrachlorodibenzodioxin promotes the reaction [AHR protein binds to OR1AB2 promoter] (PMID 19654925)
- Tetrachlorodibenzodioxin promotes the reaction [AHR protein binds to OR1AK2 promoter] (PMID 19654925)
- Tetrachlorodibenzodioxin promotes the reaction [AHR protein binds to OR1X2 promoter] (PMID 19654925)
- Tetrachlorodibenzodioxin promotes the reaction [AHR protein binds to OR2AV9 promoter] (PMID 19654925)
- Tetrachlorodibenzodioxin promotes the reaction [AHR protein binds to OR2B2 promoter] (PMID 19654925)
- Tetrachlorodibenzodioxin promotes the reaction [AHR protein binds to OR2T44 promoter] (PMID 19654925)
- Tetrachlorodibenzodioxin promotes the reaction [AHR protein binds to OR4C12 promoter] (PMID 19654925)
- Tetrachlorodibenzodioxin promotes the reaction [AHR protein binds to OR4X11 promoter] (PMID 19654925)
- Tetrachlorodibenzodioxin promotes the reaction [AHR protein binds to OR52B2 promoter] (PMID 19654925)
- Tetrachlorodibenzodioxin promotes the reaction [AHR protein binds to OR5AL5 promoter] (PMID 19654925)
- Tetrachlorodibenzodioxin promotes the reaction [AHR protein binds to OR5B99 promoter] (PMID 19654925)
- Tetrachlorodibenzodioxin promotes the reaction [AHR protein binds to OR5W17 promoter] (PMID 19654925)
- Tetrachlorodibenzodioxin promotes the reaction [AHR protein binds to OR7E170 promoter] (PMID 19654925)
- Tetrachlorodibenzodioxin promotes the reaction [AHR protein binds to OR7G18 promoter] (PMID 19654925)
- Tetrachlorodibenzodioxin promotes the reaction [AHR protein binds to OR8G32 promoter] (PMID 19654925)
- Tetrachlorodibenzodioxin promotes the reaction [AHR protein binds to OR8J3 promoter] (PMID 19654925)
- Tetrachlorodibenzodioxin promotes the reaction [AHR protein binds to OSBPL8 gene] (PMID 20819909)
- Tetrachlorodibenzodioxin promotes the reaction [AHR protein binds to OTUB2 promoter] (PMID 19654925)
- Tetrachlorodibenzodioxin promotes the reaction [AHR protein binds to OTUD7A promoter] (PMID 19654925)
- Tetrachlorodibenzodioxin promotes the reaction [AHR protein binds to OTX1 promoter] (PMID 19654925)
- Tetrachlorodibenzodioxin promotes the reaction [AHR protein binds to OXCT2A promoter] (PMID 19654925)
- Tetrachlorodibenzodioxin promotes the reaction [AHR protein binds to P2RY13 gene] (PMID 20819909)
- Tetrachlorodibenzodioxin promotes the reaction [AHR protein binds to P3H3 promoter] (PMID 19654925)
- Tetrachlorodibenzodioxin promotes the reaction [AHR protein binds to PABIR3 promoter] (PMID 19654925)
- Tetrachlorodibenzodioxin promotes the reaction [AHR protein binds to PADI6 promoter] (PMID 19654925)
- Tetrachlorodibenzodioxin promotes the reaction [AHR protein binds to PAFAH2 promoter] (PMID 19654925)
- Tetrachlorodibenzodioxin promotes the reaction [AHR protein binds to PAH promoter] (PMID 19654925)
- Tetrachlorodibenzodioxin promotes the reaction [AHR protein binds to PALS2 promoter] (PMID 19654925)
- Tetrachlorodibenzodioxin promotes the reaction [AHR protein binds to PANK4 promoter] (PMID 19654925)
- Tetrachlorodibenzodioxin promotes the reaction [AHR protein binds to PARP1 promoter] (PMID 19654925)
- Tetrachlorodibenzodioxin promotes the reaction [AHR protein binds to PARP9 promoter] (PMID 19654925)
- Tetrachlorodibenzodioxin promotes the reaction [AHR protein binds to PARS2 promoter] (PMID 19654925)
- Tetrachlorodibenzodioxin promotes the reaction [AHR protein binds to PAX8 promoter] (PMID 19654925)
- Tetrachlorodibenzodioxin promotes the reaction [AHR protein binds to PAX9 promoter] (PMID 19282623)
- Tetrachlorodibenzodioxin promotes the reaction [AHR protein binds to PAXIP1 promoter] (PMID 19654925)
- Tetrachlorodibenzodioxin promotes the reaction [AHR protein binds to PCDH10 promoter] (PMID 19654925)
- Tetrachlorodibenzodioxin promotes the reaction [AHR protein binds to PCDHA3 promoter] (PMID 19654925)
- Tetrachlorodibenzodioxin promotes the reaction [AHR protein binds to PCDHGC5 promoter] (PMID 19654925)
- Tetrachlorodibenzodioxin promotes the reaction [AHR protein binds to PCGF1 promoter] (PMID 19654925)
- Tetrachlorodibenzodioxin promotes the reaction [AHR protein binds to PCGF2 promoter] (PMID 19654925)
- Tetrachlorodibenzodioxin promotes the reaction [AHR protein binds to PCK1 gene] (PMID 28213091)
- Tetrachlorodibenzodioxin promotes the reaction [AHR protein binds to PCP4L1 gene] (PMID 21762485)
- Tetrachlorodibenzodioxin promotes the reaction [AHR protein binds to PCYT2 gene] (PMID 28213091)
- Tetrachlorodibenzodioxin promotes the reaction [AHR protein binds to PDGFRB gene] (PMID 20819909)
- Tetrachlorodibenzodioxin promotes the reaction [AHR protein binds to PECR gene] (PMID 28213091)
- Tetrachlorodibenzodioxin promotes the reaction [AHR protein binds to PEMT gene] (PMID 28213091)
- Tetrachlorodibenzodioxin promotes the reaction [AHR protein binds to PEMT promoter] (PMID 19654925)
- Tetrachlorodibenzodioxin promotes the reaction [AHR protein binds to PEX11A promoter] (PMID 19654925)
- Tetrachlorodibenzodioxin promotes the reaction [AHR protein binds to PEX12 promoter] (PMID 19654925)
- Tetrachlorodibenzodioxin promotes the reaction [AHR protein binds to PFKFB1 promoter] (PMID 19654925)
- Tetrachlorodibenzodioxin promotes the reaction [AHR protein binds to PFKFB2 promoter] (PMID 19654925)
- Tetrachlorodibenzodioxin promotes the reaction [AHR protein binds to PFKP gene] (PMID 20819909)
- Tetrachlorodibenzodioxin promotes the reaction [AHR protein binds to PGRMC1 gene] (PMID 28213091)
- Tetrachlorodibenzodioxin promotes the reaction [AHR protein binds to PGRMC2 gene] (PMID 28213091)
- Tetrachlorodibenzodioxin promotes the reaction [AHR protein binds to PHACTR4 promoter] (PMID 19654925)
- Tetrachlorodibenzodioxin promotes the reaction [AHR protein binds to PHB2 promoter] (PMID 19654925)
- Tetrachlorodibenzodioxin promotes the reaction [AHR protein binds to PHC2 gene] (PMID 20819909)
- Tetrachlorodibenzodioxin promotes the reaction [AHR protein binds to PHF11D promoter] (PMID 19654925)
- Tetrachlorodibenzodioxin promotes the reaction [AHR protein binds to PHF8 promoter] (PMID 19654925)
- Tetrachlorodibenzodioxin promotes the reaction [AHR protein binds to PHGDH promoter] (PMID 19654925)
- Tetrachlorodibenzodioxin promotes the reaction [AHR protein binds to PHKB promoter] (PMID 19654925)
- Tetrachlorodibenzodioxin promotes the reaction [AHR protein binds to PI4K2B promoter] (PMID 19654925)
- Tetrachlorodibenzodioxin promotes the reaction [AHR protein binds to PIEZO2 promoter] (PMID 19654925)
- Tetrachlorodibenzodioxin promotes the reaction [AHR protein binds to PIGB promoter] (PMID 19654925)
- Tetrachlorodibenzodioxin promotes the reaction [AHR protein binds to PIGW gene] (PMID 28213091)
- Tetrachlorodibenzodioxin promotes the reaction [AHR protein binds to PIGYL gene] (PMID 28213091)
- Tetrachlorodibenzodioxin promotes the reaction [AHR protein binds to PIK3CB promoter] (PMID 19654925)
- Tetrachlorodibenzodioxin promotes the reaction [AHR protein binds to PIK3CD gene] (PMID 20819909)
- Tetrachlorodibenzodioxin promotes the reaction [AHR protein binds to PIK3R5 gene] (PMID 20819909)
- Tetrachlorodibenzodioxin promotes the reaction [AHR protein binds to PIM1 promoter] (PMID 19654925)
- Tetrachlorodibenzodioxin promotes the reaction [AHR protein binds to PIP4K2A promoter] (PMID 19654925)
- Tetrachlorodibenzodioxin promotes the reaction [AHR protein binds to PIP5K1C promoter] (PMID 19654925)
- Tetrachlorodibenzodioxin promotes the reaction [AHR protein binds to PITX2 promoter] (PMID 19654925)
- Tetrachlorodibenzodioxin promotes the reaction [AHR protein binds to PITX3 promoter] (PMID 19654925)
- Tetrachlorodibenzodioxin promotes the reaction [AHR protein binds to PLA2G4A promoter] (PMID 19282623)
- Tetrachlorodibenzodioxin promotes the reaction [AHR protein binds to PLA2G6 gene] (PMID 28213091)
- Tetrachlorodibenzodioxin promotes the reaction [AHR protein binds to PLEKHA5 gene] (PMID 20819909)
- Tetrachlorodibenzodioxin promotes the reaction [AHR protein binds to PLK2 promoter] (PMID 19654925)
- Tetrachlorodibenzodioxin promotes the reaction [AHR protein binds to PLOD3 promoter] (PMID 19654925)
- Tetrachlorodibenzodioxin promotes the reaction [AHR protein binds to PLP1 promoter] (PMID 19654925)
- Tetrachlorodibenzodioxin promotes the reaction [AHR protein binds to PLPBP promoter] (PMID 19654925)
- Tetrachlorodibenzodioxin promotes the reaction [AHR protein binds to PLSCR2 promoter] (PMID 19654925)
- Tetrachlorodibenzodioxin promotes the reaction [AHR protein binds to PLXNC1 gene] (PMID 20819909)
- Tetrachlorodibenzodioxin promotes the reaction [AHR protein binds to PNPLA3 gene] (PMID 28213091)
- Tetrachlorodibenzodioxin promotes the reaction [AHR protein binds to PNPLA8 promoter] (PMID 19654925)
- Tetrachlorodibenzodioxin promotes the reaction [AHR protein binds to POGLUT3 promoter] (PMID 19654925)
- Tetrachlorodibenzodioxin promotes the reaction [AHR protein binds to POLA1 promoter] (PMID 19654925)
- Tetrachlorodibenzodioxin promotes the reaction [AHR protein binds to POLI promoter] (PMID 19654925)
- Tetrachlorodibenzodioxin promotes the reaction [AHR protein binds to POR gene] (PMID 28213091)
- Tetrachlorodibenzodioxin promotes the reaction [AHR protein binds to POU2F1 gene] (PMID 20819909)
- Tetrachlorodibenzodioxin promotes the reaction [AHR protein binds to POU2F1 promoter] (PMID 19654925)
- Tetrachlorodibenzodioxin promotes the reaction [AHR protein binds to PPARA promoter] (PMID 21889950)
- Tetrachlorodibenzodioxin promotes the reaction [AHR protein binds to PPCDC promoter] (PMID 19654925)
- Tetrachlorodibenzodioxin promotes the reaction [AHR protein binds to PPOX gene] (PMID 28213091)
- Tetrachlorodibenzodioxin promotes the reaction [AHR protein binds to PPP1CA promoter] (PMID 19654925)
- Tetrachlorodibenzodioxin promotes the reaction [AHR protein binds to PPP1R3C gene] (PMID 28213091)
- Tetrachlorodibenzodioxin promotes the reaction [AHR protein binds to PPP4R3B promoter] (PMID 19654925)
- Tetrachlorodibenzodioxin promotes the reaction [AHR protein binds to PRIM2 promoter] (PMID 19654925)
- Tetrachlorodibenzodioxin promotes the reaction [AHR protein binds to PRKAA2 gene] (PMID 28213091)
- Tetrachlorodibenzodioxin promotes the reaction [AHR protein binds to PRKAB1 gene] (PMID 28213091)
- Tetrachlorodibenzodioxin promotes the reaction [AHR protein binds to PRKAG1 gene] (PMID 28213091)
- Tetrachlorodibenzodioxin promotes the reaction [AHR protein binds to PRKAG2 gene] (PMID 28213091)
- Tetrachlorodibenzodioxin promotes the reaction [AHR protein binds to PRKAG3 gene] (PMID 28213091)
- Tetrachlorodibenzodioxin promotes the reaction [AHR protein binds to PROM1 gene] (PMID 21762485)
- Tetrachlorodibenzodioxin promotes the reaction [AHR protein binds to PROX1 promoter] (PMID 21889950)
- Tetrachlorodibenzodioxin promotes the reaction [AHR protein binds to PSMB2 promoter] (PMID 19654925)
- Tetrachlorodibenzodioxin promotes the reaction [AHR protein binds to PSME3 promoter] (PMID 19654925)
- Tetrachlorodibenzodioxin promotes the reaction [AHR protein binds to PTDSS2 promoter] (PMID 19654925)
- Tetrachlorodibenzodioxin promotes the reaction [AHR protein binds to PTGDR promoter] (PMID 19654925)
- Tetrachlorodibenzodioxin promotes the reaction [AHR protein binds to PTGDS gene] (PMID 28213091)
- Tetrachlorodibenzodioxin promotes the reaction [AHR protein binds to PTGS1 gene] (PMID 28213091)
- Tetrachlorodibenzodioxin promotes the reaction [AHR protein binds to PTGS2 gene] (PMID 20819909)
- Tetrachlorodibenzodioxin promotes the reaction [AHR protein binds to PTPN6 gene] (PMID 20819909)
- Tetrachlorodibenzodioxin promotes the reaction [AHR protein binds to PTPN9 promoter] (PMID 19654925)
- Tetrachlorodibenzodioxin promotes the reaction [AHR protein binds to PUS1 promoter] (PMID 19654925)
- Tetrachlorodibenzodioxin promotes the reaction [AHR protein binds to PWWP3A promoter] (PMID 19654925)
- Tetrachlorodibenzodioxin promotes the reaction [AHR protein binds to QKI gene] (PMID 28213091)
- Tetrachlorodibenzodioxin promotes the reaction [AHR protein binds to R74862 promoter] (PMID 19654925)
- Tetrachlorodibenzodioxin promotes the reaction [AHR protein binds to RAB1B promoter] (PMID 19654925)
- Tetrachlorodibenzodioxin promotes the reaction [AHR protein binds to RAB20 gene] (PMID 20819909)
- Tetrachlorodibenzodioxin promotes the reaction [AHR protein binds to RABL3 promoter] (PMID 19654925)
- Tetrachlorodibenzodioxin promotes the reaction [AHR protein binds to RAC2 promoter] (PMID 19654925)
- Tetrachlorodibenzodioxin promotes the reaction [AHR protein binds to RAD18 promoter] (PMID 19654925)
- Tetrachlorodibenzodioxin promotes the reaction [AHR protein binds to RAP2A promoter] (PMID 19654925)
- Tetrachlorodibenzodioxin promotes the reaction [AHR protein binds to RASGRP2 promoter] (PMID 19654925)
- Tetrachlorodibenzodioxin promotes the reaction [AHR protein binds to RASSF2 promoter] (PMID 19654925)
- Tetrachlorodibenzodioxin promotes the reaction [AHR protein binds to RBM4 gene] (PMID 21762485)
- Tetrachlorodibenzodioxin promotes the reaction [AHR protein binds to RBX1 promoter] (PMID 19654925)
- Tetrachlorodibenzodioxin promotes the reaction [AHR protein binds to RCAN3 promoter] (PMID 19654925)
- Tetrachlorodibenzodioxin promotes the reaction [AHR protein binds to RDH16 gene] (PMID 28213091)
- Tetrachlorodibenzodioxin promotes the reaction [AHR protein binds to RDH9 gene] (PMID 28213091)
- Tetrachlorodibenzodioxin promotes the reaction [AHR protein binds to RECK gene] (PMID 20819909)
- Tetrachlorodibenzodioxin promotes the reaction [AHR protein binds to RETREG1 gene] (PMID 20819909)
- Tetrachlorodibenzodioxin promotes the reaction [AHR protein binds to RFT1 promoter] (PMID 19654925)
- Tetrachlorodibenzodioxin promotes the reaction [AHR protein binds to RFWD3 promoter] (PMID 19654925)
- Tetrachlorodibenzodioxin promotes the reaction [AHR protein binds to RFX1 promoter] (PMID 19654925)
- Tetrachlorodibenzodioxin promotes the reaction [AHR protein binds to RGL3 promoter] (PMID 19654925)
- Tetrachlorodibenzodioxin promotes the reaction [AHR protein binds to RGS12 promoter] (PMID 19654925)
